Relations of Homo sapiens INPPL1 in Comparative Toxicogenomics Database, through Pathway Commons
This database curates links between chemicals and genes. Its gene-to-gene pairs are inferred by rule, often only because both genes are linked to the same chemical, so the cited papers may not show a direct effect.

INPPL1 has its expression controlled by INS [PMID 28628672].
INPPL1 has its state changed by AQP7 [PMID 11972053, 32406909]; AQP9 [PMID 11972053, 19341753, 32406909]; AS3MT [PMID 28537708, 32406909]; CTSL [PMID 23968587, 32406909]; GSTO1 [PMID 16930657, 32406909]; PNP [PMID 12928150, 19248796, 32406909]; SLCO1B1 [PMID 16479312, 32406909].
INPPL1 is affected by 2,2',4,4'-Tetrabromodiphenyl ether [PMID 31675489]; 2,4,6-tribromophenol [PMID 31675489]; 2,4-dibromophenyl 2,4,6-tribromophenyl ether [PMID 31675489]; 2-methylcholine [PMID 21179406]; 3,3',5,5'-tetrabromobisphenol A [PMID 31675489]; 3-isobutyl-1-methyl-7H-xanthine [PMID 28628672]; Aflatoxin B2 alpha [PMID 30157460]; Arsenic [PMID 23315758]; Arsenic Trioxide [PMID 20458559]; Tanshinone I [PMID 15849732]; aflatoxin B1 [PMID 30157460]; aristolochic acid A [PMID 33212167]; arsenite(3-) [PMID 32406909]; atrazine [PMID 22378314]; benzo[a]pyrene [PMID 30157460]; bisphenol A [PMID 31675489]; bisphenol F [PMID 28628672]; caffeine [PMID 35688186]; carmustine [PMID 15980968]; decabromodiphenyl ether [PMID 31675489]; dexamethasone [PMID 28628672]; doxorubicin [PMID 29803840]; glycidyl methacrylate [PMID 36641056]; indometacin [PMID 28628672]; ozone [PMID 35430440].
INPPL1 is affected by perfluorohexanesulfonic acid [PMID 25812627]; perfluorononanoic acid [PMID 25812627]; perfluorooctane-1-sulfonic acid [PMID 25812627]; perfluorooctanoic acid [PMID 25812627]; sunitinib [PMID 31533062]; temozolomide [PMID 31758290]; testosterone enanthate [PMID 17440010]; trichostatin A [PMID 28542535]; valproic acid [PMID 23179753, 25979313, 28001369, 29154799].
INPPL1 is in a complex with G3BP1.